Complex: GBA1-SCARB2, lysosomal trafficking complex
Organism: Homo sapiens
Complex Portal accession: CPX-23349
Also called: GBA-LIMPII complex; GLUC-LIMP2 complex
Assembly: Heterotetramer

The GBA1-SCARB2 transport complex forms within the endoplasmic reticulum and travels through the trans-Golgi network to the lysosome where it plays a critical role in lysosomal function and glycosphingolipid metabolism, ensuring proper lysosomal enzyme localization, lipid homeostasis, and glycolipid degradation. Disruption of this complex leads to glucocerebroside accumulation, underlying Gaucher disease, Action Myoclonus-Renal Failure (AMRF) syndrome, and increased Parkinson’s disease risk.

Properties: SCARB2’s helices 5 and 7 form an interaction motif that engages a hydrophobic pocket in GBA1. Tyr-163 and Phe-191 within SCARB2’s hydrophobic core are crucial for GBA1 binding, while the salt bridge between Asp-409 (GBA1) and Lys-181 (SCARB2) is indispensable for proper complex formation. A dimeric complex is thought to represent the predominant form under physiological conditions.

Gene Ontology: lysosomal membrane (GO:0005765); glucosylceramidase activity (GO:0004348); glycolipid catabolic process (GO:0019377)

Components:
- GBA1 (Lysosomal acid glucosylceramidase, UniProt P04062), 1 copy
- SCARB2 (Lysosome membrane protein 2, UniProt Q14108), 1 copy

Disease: Gaucher disease (GD, [MIM:230800]): An autosomal recessive lysosomal storage disease due to deficient activity of lysosomal beta-glucocerebrosidase, and characterized by accumulation of glucosylceramide in the reticulo-endothelial system. GD is a multisystem disease historically divided into three main subtypes on the basis of the presence of neurologic involvement, age at onset and progression rate: type 1 is the non-neuropathic form, type 2 is the acute neuropathic form with early onset and rapid neurologic deterioration, type 3 is the chronic neuropathic form with slow progression of neurologic features. GD shows a marked phenotypic diversity ranging from adult asymptomatic forms, at the mild end, to perinatal lethal forms at the severe end of the disease spectrum. Formal diagnosis of Gaucher disease is based on the measurement of glucocerebrosidase levels in circulating leukocytes and molecular genetic analysis.; Action myoclonus-renal failure syndrome (AMRF; MONDO:0009699]): Action myoclonus-renal failure syndrome (AMRF) is a rare epilepsy syndrome characterized by progressive myoclonus epilepsy in association with primary glomerular disease. Patients present with neurologic symptoms (including tremor, action myoclonus, tonic-clonic seizures, later ataxia and dysarthria) that may precede, occur simultaneously or be followed by renal manifestations including proteinuria that progresses to nephrotic syndrome and end-stage renal disease. In some patients, sensorimotor peripheral neuropathy, sensorineural hearing loss and dilated cardiomyopathy are associated symptoms.
EC: 3.2.1.46, 3.2.1.45
Rhea reactions: RHEA:13269, RHEA:14297, RHEA:70311, RHEA:70307, RHEA:70303, RHEA:58316, RHEA:70315, RHEA:58324, RHEA:70235, RHEA:58264, RHEA:11956, RHEA:70239, RHEA:70255, RHEA:70251
PDB structures: 9FJF
hu.MAP: huMAP3_03347.1
Evidence: physical interaction evidence used in manual assertion (ECO:0000353); emdb:EMD-50502
References: PMID 40159502, PMID 18022370